A biochemical reaction

Equation:
(+)-Camphor + NADPH + H+ + Oxygen <=> (+)-6-exo-Hydroxycamphor + NADP+ + H2O

Compounds:
  H2O (C00001, H2O)
  NADPH (C00005, C21H30N7O17P3)
  NADP+ (C00006, C21H29N7O17P3)
  Oxygen (C00007, O2)
  H+ (C00080, H)
  (+)-Camphor (C00808, C10H16O)
  (+)-6-exo-Hydroxycamphor (C20322, C10H16O2)

Substrate-product pairs:
  NADPH / NADP+ (RC00001)
  (+)-Camphor / (+)-6-exo-Hydroxycamphor (RC01218)

Pathways:
  Pinene, camphor and geraniol degradation (map00907)

Name of this reaction: (+)-camphor,NADPH:oxygen oxidoreductase (6-exo-hydroxylating)
KEGG reaction R10045

Enzymes:
  (+)-camphor 6-exo-hydroxylase (EC 1.14.13.161)

Cross-references:
  RHEA: 33046
